superpathway of enterobacterial common antigen biosynthesis

Organisms with evidence: Escherichia coli str. K-12 substr. MG1655, Saccharopolyspora spinosa, Haloferax volcanii, Streptomyces antibioticus, Saccharopolyspora erythraea NRRL 2338, Escherichia coli, Streptomyces sp. KCTC 0041BP, Aneurinibacillus thermoaerophilus, Streptomyces venezuelae, Actinoalloteichus caeruleus, Streptomyces argillaceus, Streptomyces ravidus, Streptomyces fradiae, Streptomyces peucetius subsp. caesius, Sulfurisphaera tokodaii, Micromonospora megalomicea, Streptomyces venezuelae ATCC 10712, Bacillus spizizenii str. W23, Staphylococcus aureus, Bacillus subtilis subsp. subtilis str. 168
Source: MetaCyc
The source copy stores no step order; order and directions below are inferred from shared metabolites.

Identifier: PWY-8227
Synonyms: ECA biosynthesis
Pathway class: Polysaccharide Biosynthesis
Sub-pathways: enterobacterial common antigen biosynthesis; UDP-N-acetyl-alpha-D-mannosaminouronate biosynthesis; dTDP-N-acetylthomosamine biosynthesis
Linked pathways: UDP-N-acetyl-α-D-glucosamine -> UDP-N-acetyl-D-glucosamine biosynthesis I; di-trans,octa-cis-undecaprenyl phosphate -> di-trans,poly-cis-undecaprenyl phosphate biosynthesis
Expected taxonomic range: Enterobacteriaceae

Reaction steps:
1. dTTP + α-D-glucopyranose 1-phosphate + H+ => dTDP-α-D-glucose + diphosphate (EC 2.7.7.24; DTDPGLUCOSEPP-RXN)
   enzyme: dTDP-glucose pyrophosphorylase [Escherichia coli], encoded by rffH (b3789); located in cytosol
   enzyme: glucose-1-phosphate thymidylyltransferase [Saccharopolyspora spinosa], encoded by gtt (Q93EK1)
   enzyme: glucose-1-phosphate thymidylyltransferase [Haloferax volcanii], encoded by agl11 (HVO_2057)
   enzyme: glucose-1-phosphate thymidylyltransferase [Streptomyces antibioticus], encoded by oleS (Q9RR29)
   enzyme: glucose-1-phosphate thymidylyltransferase [Saccharopolyspora erythraea], encoded by rfbA (A4FPS2)
   enzyme: glucose-1-phosphate thymidylyltransferase [Escherichia coli], encoded by rmlA (Q6E7F3)
   enzyme: glucose-1-phosphate thymidylyltransferase [Streptomyces sp. KCTC 0041BP], encoded by gerD (Q331R2)
   enzyme: glucose-1-phosphate thymidylyltransferase [Aneurinibacillus thermoaerophilus], encoded by rmlA (Q6T1W3)
   enzyme: glucose-1-phosphate thymidylyltransferase [Streptomyces venezuelae], encoded by desIII (Q9ZGH2), jadQ
   enzyme: glucose-1-phosphate thymidylyltransferase [Actinoalloteichus caeruleus], encoded by novV (Q9L9E6)
   enzyme: dTDP-glucose pyrophosphorylase [Escherichia coli], encoded by rfbA (b2039); cofactors: Mg2+; inhibited by UDP-D-glucose (competitive), diphosphate, dTDP-β-L-rhamnose, dTDP-α-D-glucose; located in cytosol
   enzyme: glucose-1-phosphate thymidylyltransferase, gene not recorded
   enzyme: glucose-1-phosphate thymidylyltransferase [Streptomyces argillaceus], encoded by mtmD (Q194R4)
   enzyme: glucose-1-phosphate thymidylyltransferase [Streptomyces ravidus], encoded by ravd (D1H0J0)
   enzyme: glucose-1-phosphate thymidylyltransferase [Streptomyces fradiae], encoded by tylA1 (Q54143)
   enzyme: glucose-1-phosphate thymidylyltransferase [Streptomyces peucetius subsp. caesius], encoded by dnmL (C6K8M0)
   enzyme: glucose-1-phosphate thymidylyltransferase [Sulfolobus tokodaii], encoded by ST0452 (STK_04520); cofactors: Mg2+
   enzyme: glucose-1-phosphate thymidylyltransferase [Micromonospora megalomicea], encoded by megL
2. dTDP-α-D-glucose => H2O + dTDP-4-dehydro-6-deoxy-α-D-glucopyranose (EC 4.2.1.46; DTDPGLUCDEHYDRAT-RXN)
   enzyme: dTDP-glucose 4,6-dehydratase [Streptomyces sp. KCTC 0041BP], encoded by gerE (Q331R3); cofactors: NAD+
   enzyme: dTDP-glucose 4,6-dehydratase [Escherichia coli], encoded by rmlB (Q6E7F4)
   enzyme: dTDP-glucose 4,6-dehydratase [Aneurinibacillus thermoaerophilus], encoded by rmlB (Q6T1W2)
   enzyme: dTDP-glucose 4,6-dehydratase [Streptomyces venezuelae], encoded by desIV (Q9ZGH3), jadT (Q939Q5)
   enzyme: dTDP-glucose 4,6-dehydratase [Actinoalloteichus caeruleus], encoded by novT (Q9L9E8)
   enzyme: dTDP-glucose 4,6-dehydratase, gene not recorded
   enzyme: dTDP-glucose 4,6-dehydratase [Streptomyces fradiae], encoded by tylA2 (Q54144)
   enzyme: dTDP-glucose 4,6-dehydratase [Escherichia coli], encoded by rfbB (b2041); cofactors: NAD+; inhibited by R'C(R)SH, dTDP-6-deoxy-α-D-glucose (competitive); located in cytosol
   enzyme: dTDP-glucose 4,6-dehydratase [Streptomyces argillaceus], encoded by mtmE (Q194R3)
   enzyme: dTDP-D-glucose 4,6-dehydratase [Streptomyces peucetius subsp. caesius], encoded by dnmM (Q9R5L1); cofactors: NAD+
   enzyme: dTDP-glucose 4,6-dehydratase [Streptomyces ravidus], encoded by ravE (D1H0J1); cofactors: NAD+
   enzyme: dTDP-glucose 4,6-dehydratase [Streptomyces antibioticus], encoded by oleE (Q9RR28)
   enzyme: dTDP-glucose-4,6-dehydratase [Haloferax volcanii], encoded by agl12 (HVO_2059)
   enzyme: dTDP-glucose 4,6-dehydratase [Saccharopolyspora erythraea], encoded by gdh (Q54116); cofactors: NAD+; inhibited by dTTP (competitive), dTDP (competitive)
   enzyme: dTDP-glucose 4,6-dehydratase [Escherichia coli], encoded by rffG (b3788); cofactors: NAD+; located in cytosol
   enzyme: dTDP-glucose 4,6-dehydratase [Saccharopolyspora spinosa], encoded by gdh (Q93EK0); activated by NAD+
   enzyme: dTDP-glucose 4,6-dehydratase [Micromonospora megalomicea], encoded by megM
3. dTDP-4-dehydro-6-deoxy-α-D-glucopyranose + L-glutamate <=> dTDP-4-amino-4,6-dideoxy-α-D-galactose + 2-oxoglutarate (EC 2.6.1.59; RFFTRANS-RXN)
   enzyme: dTDP-4-dehydro-6-deoxy-D-glucose transaminase [Escherichia coli], encoded by wecE (b3791); cofactors: pyridoxal 5'-phosphate; located in cytosol
4. dTDP-4-amino-4,6-dideoxy-α-D-galactose + acetyl-CoA => H+ + dTDP-4-acetamido-4,6-dideoxy-α-D-galactose + coenzyme A (EC 2.3.1.210; TDPFUCACTRANS-RXN)
   enzyme: dTDP-4-amino-4,6-dideoxy-D-galactose acyltransferase [Escherichia coli], encoded by rffC (b3790); located in cytosol
5. UDP-N-acetyl-α-D-glucosamine <=> UDP-N-acetyl-α-D-mannosamine (EC 5.1.3.14; UDPGLCNACEPIM-RXN)
   enzyme: UDP-N-acetylglucosamine 2-epimerase [Bacillus subtilis], encoded by mnaA (B7ZDM2)
   enzyme: UDP-N-acetyl glucosamine 2-epimerase [Staphylococcus aureus], encoded by mnaA (Q9REV4); inhibited by a tunicamycin
   enzyme: UDP-N-acetylglucosamine 2-epimerase [Escherichia coli], encoded by wecB (b3786); activated by UDP-N-acetyl-α-D-glucosamine; located in cytosol
   enzyme: UDP-N-acetylglucosamine 2-epimerase [Bacillus subtilis], encoded by mnaA (BSU35660); located in cytosol
6. UDP-N-acetyl-α-D-mannosamine + 2 NAD+ + H2O => UDP-N-acetyl-α-D-mannosaminuronate + 2 NADH + 3 H+ (EC 1.1.1.336; UDPMANNACADEHYDROG-RXN)
   enzyme: UDP-N-acetyl-D-mannosamine dehydrogenase [Escherichia coli], encoded by wecC (b3787); activated by ammonium, K+; located in cytosol
7. UDP-N-acetyl-α-D-glucosamine + di-trans,octa-cis-undecaprenyl phosphate => N-acetyl-α-D-glucosaminyldiphospho-ditrans,octacis-undecaprenol + UMP (EC 2.7.8.33; GLCNACPTRANS-RXN)
   enzyme: UDP-N-acetylglucosamine—undecaprenyl-phosphate N-acetylglucosaminephosphotransferase [Bacillus subtilis], encoded by tagO (BSU35530); inhibited by a tunicamycin; located in plasma membrane (sensu Gram-positive Bacteria)
   enzyme: UDP-N-acetylglucosamine—undecaprenyl-phosphate N-acetylglucosaminephosphotransferase [Escherichia coli], encoded by rfe (b3784); cofactors: Mg2+; activated by CHAPS; inhibited by a tunicamycin; located in inner membrane (sensu Gram-negative Bacteria), cell wall (sensu Gram-negative Bacteria)
   enzyme: UDP-N-acetylglucosamine—undecaprenyl-phosphate N-acetylglucosaminephosphotransferase [Staphylococcus aureus], encoded by tarO (X5EH87); inhibited by a tunicamycin
   enzyme: undecaprenyl-phosphate N-acetylglucosaminyl 1-phosphate transferase [Bacillus subtilis], encoded by tarO (Q3V4K4); inhibited by a tunicamycin
   enzyme: UDP-N-acetylglucosamine—undecaprenyl-phosphate N-acetylglucosaminephosphotransferase, gene not recorded
   enzyme: UDP-N-acetylglucosamine-undecaprenyl-phosphate N-acetylglucosaminephosphotransferase [Escherichia coli], encoded by wecA
8. UDP-N-acetyl-α-D-mannosaminuronate + N-acetyl-α-D-glucosaminyldiphospho-ditrans,octacis-undecaprenol => N-acetyl-β-D-mannosaminuronyl-(1→4)-N-acetyl-α-D-glucosaminyl-diphospho-ditrans,octacis-undecaprenol + UDP + H+ (EC 2.4.1.180; UDPMANACATRANS-RXN)
   enzyme: UDP-N-acetyl-D-mannosaminuronic acid transferase [Escherichia coli], encoded by rffM (b3794)
   follows step 6
9. dTDP-4-acetamido-4,6-dideoxy-α-D-galactose + N-acetyl-β-D-mannosaminuronyl-(1→4)-N-acetyl-α-D-glucosaminyl-diphospho-ditrans,octacis-undecaprenol => H+ + (enterobacterial common antigen)-undecaprenyl diphosphate + dTDP (EC 2.4.1.325; FUC4NACTRANS-RXN)
   enzyme: TDP-N-acetylfucosamine:lipid II N-acetylfucosaminyltransferase [Escherichia coli], encoded by wecF (b4481); located in inner membrane (sensu Gram-negative Bacteria)
   follows step 4
10. (enterobacterial common antigen)-undecaprenyl diphosphate + H+ [out] => (enterobacterial common antigen)-undecaprenyl diphosphate [out] + H+ (EC 7.5.99; TRANS-RXN0-279)
   enzyme: lipid IIIECA flippase [Escherichia coli], encoded by wzxE (b3792); located in inner membrane (sensu Gram-negative Bacteria)
11. 2 (enterobacterial common antigen)-undecaprenyl diphosphate => enterobacterial common antigen + di-trans,octa-cis-undecaprenyl diphosphate + H+ (EC 2.4.99.-; RXN-22149)
   no enzyme is linked to this step in the database
   follows step 9

Genes (43): rffH, gtt, agl11, oleS, rfbA, rmlA, gerD, desIII, novV, mtmD, ravd, tylA1, dnmL, ST0452, megL, jadQ, gerE, rmlB, desIV, novT, tylA2, rfbB, jadT, mtmE, dnmM, ravE, oleE, agl12, gdh, rffG, megM, wecE, rffC, mnaA, wecB, wecC, tagO, rfe, tarO, wecA, rffM, wecF, wzxE
